Relevance of Aquaporins for Gamete Function and Cryopreservation
Relevance of Aquaporins for Gamete Function and Cryopreservation. Ariadna Delgado-Bermúdez, et al. Animals (Basel). 2022 Mar;12(5):573. PMC8909058, F4

Aquaporins (AQPs) and sperm function after ejaculation. (1) After entering the female tract, sperm encounter a hypoosmotic medium, which causes water influx and thus (2) cell swelling. (3a) The increase of cell volume causes membrane destabilization (which affects the sperm plasma membrane, but also alters mitochondrial and acrosomal membranes). (4a) As a consequence, mechanosensory ion channels are open and outflowing ion currents activate regulatory volume decrease (RVD) events, such as (4a) water outflow. (5a) Cell volume is then restituted, which allows (6a) normal sperm motility. (3b) In the female reproductive tract, membrane destabilization occurs in conjunction with cholesterol depletion. The resulting membrane reorganization elicits the entrance of calcium and bicarbonate through different ion channels, which activates capacitation signaling pathways (4b) that involve the activation of protein kinase A (PKA). (5b) Downstream events prepare the spermatozoon for the acrosome reaction (AR) and (6b) drive hyperactivated motility. (7) In this context, mitochondrial activity is elevated and reactive oxygen species (ROS), such as H2O2, are produced. This molecule at low concentrations is essential to elicit capacitation, but at high concentrations it acts as an inhibitor of this process. (8) Aquaporins (AQPs) play an essential role, allowing the outflow of the excess amounts of H2O2 towards the extracellular medium. (9) Another downstream event of the capacitation signaling pathway consists of the release of Ca2+ from intracellular stores, which triggers the opening of calcium-activated K+ channels that causes, in turn, plasma membrane hyperpolarization (10); membrane hyperpolarization subsequently opens voltage-gated Ca2+ channels. This increase in intracellular Ca2+ is crucial for acrosome reaction [,] (11) Glycerol transport through GLPs can be used by metabolic pathways. The sperm regions where AQPs have been identified in different mammalian species are highlighted in the diagram. Boxes indicate the species in which each AQP has been identified (C, cattle; P, pig; H, human; M, mouse; R, rat).

Candidate Homo sapiens genes, from OCR of the figure and alias matching: AQP7, AQP3, AQP11, PC, AQP8, HP, AR, AQP9
Candidate Mus musculus genes, from OCR of the figure and alias matching: H20, Aqp7, Aqp3, Hm, Aqp11, ci, pc, Aqp8, Hp, Ar, Aqp9
